bisphenol P
Mus musculus, Comparative Toxicogenomics Database, MeSH C000730470

Bisphenol P results in increased expression of protein:
- Cdh2, Mmp2, Mmp9, Snai1 (PMID 37308018)

Effects on cell and tissue processes:
- [bisphenol P results in increased positive regulation of epithelial to mesenchymal transition] which results in increased negative regulation of cell migration, in Breast, Mammary Glands, Animal, Cell Line, Tumor (PMID 37308018)
- bisphenol P results in increased positive regulation of cell migration, in Breast, Mammary Glands, Animal, Cell Line, Tumor (PMID 37308018)
- Wortmannin inhibits the reaction [bisphenol P results in increased positive regulation of cell migration], in Breast, Mammary Glands, Animal, Cell Line, Tumor (PMID 37308018)
- bisphenol P results in increased positive regulation of epithelial to mesenchymal transition, in Breast, Mammary Glands, Animal, Cell Line, Tumor (PMID 37308018)
